The Raetz pathway
Lipid A as a Drug Target and Therapeutic Molecule. Sang Hoon Joo. Biomol Ther (Seoul). 2015 Nov;23(6):510-516. PMC4624066, F1

The Raetz pathway. The biosynthetic pathway for Kdo2-lipid A (E. coli) is shown. The pathway is redrawn from () for simplicity, and to indicate the location of each reaction.
